PROB1 (Homo sapiens): relations recorded in Comparative Toxicogenomics Database

PROB1 is affected by N-methyl-4-phenylpyridinium [PMID 24810058]; aflatoxin B1 [PMID 32234424, 33354967]; aristolochic acid A [PMID 33212167]; benzo[a]pyrene [PMID 27901495, 32234424]; cisplatin [PMID 27392435]; doxorubicin [PMID 29803840]; sunitinib [PMID 31533062]; testosterone [PMID 33359661]; triclosan [PMID 30510588]; valproic acid [PMID 29154799].